Glutathione episulfonium ion (cpd10571) in ModelSEED biochemistry

formula C12H19N3O6S, charge 0, mass 333.0; SMILES [NH3+][C@@H](CCC(=O)N[C@@H](C[S+]1CC1)C(=O)NCC(=O)[O-])C(=O)[O-]; InChIKey PWVNIRRYQGQWMG-YUMQZZPRSA-N

KEGG C14874

Formed in:
- GSH + 1,2-Dibromoethane <=> H+ + 2 HBr + Glutathione episulfonium ion (rxn04916, EC 2.5.1.18)
- S-[2-(N7-Guanyl)ethyl]-N-acetyl-L-cysteine => Glutathione episulfonium ion (rxn04922)
Consumed in:
- H2O + Glutathione episulfonium ion <=> H+ + S-(2-Hydroxyethyl)glutathione (rxn04920)